GGA1 (golgi-associated, gamma adaptin ear containing, ARF binding protein 1)
Signalling relations curated in SPIKE. Organism: Homo sapiens.

Upstream: ATM regulates (effect not stated) GGA1 by phosphorylation [Matsuoka 2007, PMID 17525332]
Interacts with: SYNRG [PMID 10747088]; ARF1 (Y2H) [PMID 10747089, 17145710]; CLTC [PMID 11301005]; TSG101 (Y2H) [PMID 17145710]; MON2 [PMID 18418388]; RNF11 (Y2H) [PMID 15231748]; HGS (Y2H) [PMID 15611048]; SORL1 (Y2H) [PMID 11821067]; IGF2R (Y2H) [PMID 11387475]; RABEP1 (Y2H) [PMID 17145710]; M6PR (Y2H) [PMID 11387475]; SMAD3 (Y2H) [PMID 15231748]; LRP3 (Y2H) [PMID 11390366]; SORT1 (Y2H) [PMID 11390366]; RPS27A (Y2H) [PMID 17145710]